MNXR122029: RXN-7779.c

Reaction: 2'-hydroxygenistein (MNXM101549) + dimethylallyl diphosphate (MNXM132) + H(+) (MNXM1) = diphosphate (MNXM11) + licoisoflavone A (MNXM20407)
Mass and charge balanced.
Compounds:
- 2'-hydroxygenistein (MNXM101549; chebi:140306), C15H9O6, charge -1, SMILES O=C1C(C2=C(O)C=C(O)C=C2)=COC2=CC([O-])=CC(O)=C12
- dimethylallyl diphosphate (MNXM132; chebi:57623), C5H9O7P2, charge -3, SMILES CC(C)=CCOP(=O)([O-])OP(=O)([O-])[O-]
- H(+) (MNXM1; mnx:PROTON), H, charge 1, SMILES [H+]
- diphosphate (MNXM11; chebi:33019), HO7P2, charge -3, SMILES [H]OP(=O)([O-])OP(=O)([O-])[O-]
- licoisoflavone A (MNXM20407; chebi:28620), C20H18O6, charge 0, SMILES CC(C)=CCC1=C(O)C=CC(C2=COC3=C(C2=O)C(O)=CC(O)=C3)=C1O
EC numbers: 2.5.1; 2.5.1.-; 2.5.1.1 (dimethylallyltranstransferase)

The same reaction in each source database:
- MetaCyc RXN-7779: 2'-hydroxygenistein + prenyl diphosphate => phaseoluteone + diphosphate
- ModelSEED rxn24436 (RXN-7779.c): DMAPP + 2'-Hydroxygenistein = PPi + H+ + Licoisoflavone A
- ModelSEED rxn28366 (RXN-7779.d): DMAPP + 2'-Hydroxygenistein = PPi + H+ + Licoisoflavone A
